MNXR200890: reaction in the MetaNetX namespace

Reaction: 3 S-adenosyl-L-homocysteine (MNXM1102167) + (2R)-3-[(2S)-3,5-dioxo-4-[(2E,4R,6R,8E,10E,12E)-4,6,12-trimethyltetradeca-2,8,10,12-tetraenoyl]pyrrolidin-2-yl]-2-hydroxy-2-methylpropanoate (MNXM1129008) + diphosphate (MNXM11) + 8 CO2 (MNXM13) + 8 NADP(+) (MNXM5) + 8 CoA (MNXM727276) + AMP (MNXM728294) + 6 H2O (WATER) = 8 malonyl-CoA (MNXM1106093) + (2S,4R)-4-hydroxy-4-methylglutamate (MNXM1129006) + 3 S-adenosyl-L-methionine (MNXM1363767) + 11 H(+) (MNXM1) + ATP (MNXM3) + 8 NADPH (MNXM738702)
Mass and charge balanced.

The same reaction in each source database:
- Rhea 67316: (2S,4R)-4-hydroxy-4-methylglutamate + 8 malonyl-CoA + 3 S-adenosyl-L-methionine + 8 NADPH + ATP + 11 H(+) = (2R)-3-[(2S)-3,5-dioxo-4-[(2E,4R,6R,8E,10E,12E)-4,6,12-trimethyltetradeca-2,8,10,12-tetraenoyl]pyrrolidin-2-yl]-2-hydroxy-2-methylpropanoate + AMP + 3 S-adenosyl-L-homocysteine + 8 CO2 + diphosphate + 8 NADP(+) + 8 CoA + 6 H2O
